Relations of Homo sapiens FOXN1 in Comparative Toxicogenomics Database, through Pathway Commons
Pathway Commons computed the links between genes from records about chemicals. Many just mean that two genes share a chemical or a treatment in the cited papers.

FOXN1 has its expression controlled by BMP6; PIK3CA [PMID 20453058]; TGFB1 [PMID 30165855].
FOXN1 is affected by 17beta-estradiol [PMID 30165855]; 3-methylcholanthrene [PMID 20348232]; CGP 52608 [PMID 28238834]; Lactic Acid [PMID 30851411]; U0126 [PMID 23566955]; aflatoxin B1 [PMID 30157460]; benzo[a]pyrene [PMID 27901495]; cadmium atom [PMID 31082426]; sodium arsenite [PMID 23566955, 34032870]; sodium dodecyl sulfate [PMID 31734321]; valproic acid [PMID 29154799].
FOXN1 is in a complex with AHR; RORA.